A glycan

## Properties
Mass: 340.3
Composition: (2-en-eryHex)1 (Glc)1

The glycan described above: (2-en-eryHex)1 (Glc)1
KEGG glycan G09872

## Cross-references
CCSD
GlyTouCan: G79266BG
JCGGDB: JCGG-STR015003
